Regulon: USA300HOU_2189 regulon
Species: Staphylococcus aureus subsp. aureus USA300_TCH1516
Database: Abasy Atlas

Targets (6):
- USA300HOU_2184, PTS system, lactose-specific IIA component
- USA300HOU_2183, PTS family lactose-N,N-diacetylchitobiose-beta-glucoside (lac) porter component IIBC
- lacG (USA300HOU_2182), 6-phospho-beta-galactosidase
- Sauraur_010100000984, PTS family lactose-N,N-diacetylchitobiose-beta-glucoside (lac) porter component IIA
- Sauraur_010100000979, PTS system, lactose-specific IIBC component
- Sauraur_010100000974, 6-phospho-beta-galactosidase
